Metabolic Engineering of Shikimic Acid Biosynthesis Pathway for the Production of Shikimic Acid and Its Branched Products in Microorganisms: Advances and Prospects
Metabolic Engineering of Shikimic Acid Biosynthesis Pathway for the Production of Shikimic Acid and Its Branched Products in Microorganisms: Advances and Prospects. Sijia Wu, et al. Molecules. 2022 Aug;27(15):4779. PMC9332510, F1

PTS system, central carbon metabolism and shikimate pathway. Solid line arrow, reaction direction; Dash line arrow, feedback inhibition; Empty arrow, artificial biosynthetic pathway; ×, knockout; ↑, Overexpression. 2,3-DHBA, 2,3-dihydroxybenzoic acid; ANT, anthranilic acid; CHA, chorismate; DAHP, 3-deoxy-D-arabino-heptulosonate-7-phosphate; DHQ, 3-dehydroquinic acid; DHS, 3-dehydroshikimic acid; E4P, erythrose-4-phosphate; EMP, Embden-Meyerhof-Parnas pathway; EPSP, 5-enolpyruvylshikimate-3-phosphate; G6P, Glucose 6-phosphat; HPP, 4-hydroxyphenylpyruvate; IGP, indole 3-glycerolphosphate; L-Phe, L-phenylalanine; L-Ser, L-serine; L-Trp, L-tryptophan; L-Tyr, L-tyrosine; PEP, phosphoenolpyruvate; PPA, phenyl-pyruvic acid; PPP, phosphopentose pathway; PPY, phenylpyruvate; PRANT, N-(5-ribose phosphate)-aminobenzoic acid; PRE, prephenic acid; PRPP, 5-ribose phosphate-1-pyrophosphate; PYR, pyruvate; QA, quinic acid; S3P, shikimate-3-phosphate; SA, shikimic acid; TCA, tricarboxylic acid cycle; Genes and coded enzymes: aroA, EPSP synthase; aroB, DHQ synthase; aroC, chorismate synthase; aroD, DHQ dehydratase; aroE, shikimate dehydrogenase; aroG, aroF, aroH, DAHP synthase isoenzyme genes; aroK, shikimate kinase I; aroL, shikimate kinase II; entC, isochorismate synthase; entB, isochorismatase; entA, 2,3-dihydro-2,3-DHBA dehydrogenase; ppsA, phosphoenolpyruvate synthase; pykA, pyruvate kinase II; pykF, pyruvate kinase I; tktA, transketolase I.
